Ortholog: zearalenone synthase, highly reducing iterative type I polyketide synthase
KEGG ortholog K15418
Symbol: ZEA2

Functional classification
KEGG Orthology (KO) > Brite Hierarchies > Protein families: metabolism > Polyketide biosynthesis proteins
Polyketide biosynthesis proteins > Polyketide synthase (PKS) > Iterative type I PKS > Fungal hybrid type > Zearalenone synthase

References
Gaffoor I and Trail F. Characterization of two polyketide synthase genes involved in zearalenone biosynthesis in Gibberella zeae. Appl Environ Microbiol 72:1793-9 (2006) PMID:16517624
